Equation: (2S)-hesperetin + UDP-alpha-D-glucose = (2S)-hesperetin 7-O-beta-D-glucoside + UDP + H(+)
Left side:
- (2S)-hesperetin [hesperetin]: CHEBI:28230; formula C16H14O6, charge 0; SMILES COc1ccc([C@@H]2CC(=O)c3c(O)cc(O)cc3O2)cc1O
- UDP-alpha-D-glucose [UDP-α-D-glucose(2−)]: CHEBI:58885; formula C15H22N2O17P2, charge -2; SMILES O=c1ccn([C@@H]2O[C@H](COP(=O)([O-])OP(=O)([O-])O[C@H]3O[C@H](CO)[C@@H](O)[C@H](O)[C@H]3O)[C@@H](O)[C@H]2O)c(=O)[nH]1
Right side:
- (2S)-hesperetin 7-O-beta-D-glucoside [hesperetin 7-O-β-D-glucoside]: CHEBI:59015; formula C22H24O11, charge 0; SMILES COc1ccc([C@@H]2CC(=O)c3c(O)cc(O[C@@H]4O[C@H](CO)[C@@H](O)[C@H](O)[C@H]4O)cc3O2)cc1O
- UDP [UDP(3−)]: CHEBI:58223; formula C9H11N2O12P2, charge -3; SMILES O=c1ccn([C@@H]2O[C@H](COP(=O)([O-])OP(=O)([O-])[O-])[C@@H](O)[C@H]2O)c(=O)[nH]1
- H(+) [hydron]: CHEBI:15378; formula H, charge 1; SMILES [H+]
Reaction SMILES (left to right): COC1=C(O)C=C([C@@H]2CC(=O)C3=C(C=C(O)C=C3O)O2)C=C1.O=C1C=CN([C@@H]2O[C@H](COP(=O)([O-])OP(=O)([O-])O[C@H]3O[C@H](CO)[C@@H](O)[C@H](O)[C@H]3O)[C@@H](O)[C@H]2O)C(=O)N1>>COC1=C(O)C=C([C@@H]2CC(=O)C3=C(/C=C(O[C@@H]4O[C@H](CO)[C@@H](O)[C@H](O)[C@H]4O)\C=C/3O)O2)C=C1.O=C1C=CN([C@@H]2O[C@H](COP(=O)([O-])OP(=O)([O-])[O-])[C@@H](O)[C@H]2O)C(=O)N1.[H+]
Status: approved, chemically balanced.

Literature: PMID:2171434

Enzyme classification: EC 2.4.1.185, flavanone 7-O-beta-glucosyltransferase
Cross-references: MetaCyc RXN-7755; KEGG R08021
Rhea entry RHEA:65244.
